UDP-N-acetyl-alpha-D-glucosamine biosynthesis in Methanococcus maripaludis (strain C7 / ATCC BAA-1331)

Class: Nucleotide-sugar biosynthesis

Sub-pathway: N-acetyl-alpha-D-glucosamine 1-phosphate from alpha-D-glucosamine 6-phosphate (route II)
Step 2 of 2: Bifunctional protein GlmU, gene MmarC7_0329, UniProt A6VG23, EC 2.7.7.23, 2.3.1.157
  N-acetyl-alpha-D-glucosamine 1-phosphate + UTP + H(+) = UDP-N-acetyl-alpha-D-glucosamine + diphosphate [RHEA:13509]
  alpha-D-glucosamine 1-phosphate + acetyl-CoA = N-acetyl-alpha-D-glucosamine 1-phosphate + CoA + H(+) [RHEA:13725]

Sub-pathway: UDP-N-acetyl-alpha-D-glucosamine from N-acetyl-alpha-D-glucosamine 1-phosphate
Step 1 of 1: Bifunctional protein GlmU, gene MmarC7_0329, UniProt A6VG23, EC 2.7.7.23, 2.3.1.157
  N-acetyl-alpha-D-glucosamine 1-phosphate + UTP + H(+) = UDP-N-acetyl-alpha-D-glucosamine + diphosphate [RHEA:13509]
  alpha-D-glucosamine 1-phosphate + acetyl-CoA = N-acetyl-alpha-D-glucosamine 1-phosphate + CoA + H(+) [RHEA:13725]
